Transport; Outer Membrane Porin in Yersinia pestis CO92 (part 1 of 2)
Subsystem of iPC815, a genome-scale metabolic model of Yersinia pestis CO92. It holds 245 reactions and 1 gene.

1. D-glucosamine 6-phosphate transport via diffusion (extracellular to periplasm) (GAMAN6Ptex)
   D-Glucosamine 6-phosphate [extracellular space] <-> D-Glucosamine 6-phosphate [periplasm]
   Genes: YPO_RS07115
   MetaNetX MNXR100031

2. L-galactonate transport via diffusion (extracellular to periplasm) (GALCTNLtex)
   L-Galactonate [extracellular space] <-> L-Galactonate [periplasm]
   Genes: YPO_RS07115
   MetaNetX MNXR99959

3. D-glucosamine transport via diffusion (extracellular to periplasm) (GAMtex)
   D-Glucosamine [extracellular space] <-> D-Glucosamine [periplasm]
   Genes: YPO_RS07115
   MetaNetX MNXR100035

4. D-galactonate transport via diffusion (extracellular to periplasm) (GALCTNtex)
   D-Galactonate [extracellular space] <-> D-Galactonate [periplasm]
   Genes: YPO_RS07115
   MetaNetX MNXR99961

5. D-galactarte transport via diffusion (extracellular to periplasm) (GALCTtex)
   D-Galactarate [extracellular space] <-> D-Galactarate [periplasm]
   Genes: YPO_RS07115
   Rhea 28478, 28480; MetaNetX MNXR99963

6. D-galactose transport via diffusion (extracellular to periplasm) (GALtex)
   D-Galactose [extracellular space] <-> D-Galactose [periplasm]
   Genes: YPO_RS07115
   Rhea 34918, 34917; MetaNetX MNXR100025

7. 2-dehydro-3-deoxy-D-gluconate transport via diffusion (extracellular to periplasm) (DDGLCNtex)
   2-Dehydro-3-deoxy-D-gluconate [extracellular space] <-> 2-Dehydro-3-deoxy-D-gluconate [periplasm]
   Genes: YPO_RS07115
   MetaNetX MNXR138208

8. Galactitol transport via diffusion (extracellular to periplasm) (GALTtex)
   Galactitol [extracellular space] <-> Galactitol [periplasm]
   Genes: YPO_RS07115
   Rhea 33146, 33144; MetaNetX MNXR100019

9. D-galacturonate transport via diffusion (extracellular to periplasm) (GALURtex)
   D-Galacturonate [extracellular space] <-> D-Galacturonate [periplasm]
   Genes: YPO_RS07115
   MetaNetX MNXR100021

10. DGMP transport via diffusion (extracellular to periplasm) (DGMPtex)
   DGMP [extracellular space] <-> DGMP [periplasm]
   Genes: YPO_RS07115
   MetaNetX MNXR97322

11. Gamma-butyrobetaine transport via diffusion (extracellular to periplasm) (GBBTNtex)
   Gamma-butyrobetaine [extracellular space] <-> Gamma-butyrobetaine [periplasm]
   Genes: YPO_RS07115
   Rhea 32838, 32837; MetaNetX MNXR100053

12. Deoxyguanosine transport via diffusion (extracellular to periplasm) (DGSNtex)
   Deoxyguanosine [extracellular space] <-> Deoxyguanosine [periplasm]
   Genes: YPO_RS07115
   MetaNetX MNXR97324

13. Dihydroxyacetone transport via diffusion (extracellular to periplasm) (DHAtex)
   Dihydroxyacetone [extracellular space] <-> Dihydroxyacetone [periplasm]
   Genes: YPO_RS07115
   MetaNetX MNXR97367

14. GDP transport via diffusion (extracellular to periplasm) (GDPtex)
   GDP [extracellular space] <-> GDP [periplasm]
   Genes: YPO_RS07115
   MetaNetX MNXR100096

15. D-gluconate transport via diffusion (extracellular to periplasm) (GLCNtex)
   D-Gluconate [extracellular space] <-> D-Gluconate [periplasm]
   Genes: YPO_RS07115
   MetaNetX MNXR100210

16. D-glucarate transport via diffusion (extracellular to periplasm) (GLCRtex)
   D-Glucarate [extracellular space] <-> D-Glucarate [periplasm]
   Genes: YPO_RS07115
   Rhea 28477, 28476; MetaNetX MNXR100222

17. Glucose transport via diffusion (extracellular to periplasm) (GLCtex_copy1)
   D-Glucose [extracellular space] <-> D-Glucose [periplasm]
   Genes: YPO_RS07115
   MetaNetX MNXR100188

18. D-glucuronate 1-phosphate transport via diffusion (extracellular to periplasm) (GLCUR1Ptex)
   D-Glucuronate 1-phosphate [extracellular space] <-> D-Glucuronate 1-phosphate [periplasm]
   Genes: YPO_RS07115
   MetaNetX MNXR100231

19. D-glucuronat transport via diffusion (extracellular to periplasm) (GLCURtex)
   D-Glucuronate [extracellular space] <-> D-Glucuronate [periplasm]
   Genes: YPO_RS07115
   MetaNetX MNXR100235

20. (R)-Propane-1,2-diol transport via diffusion (extracellular to periplasm) (12PPDRtex)
   (R)-Propane-1,2-diol [extracellular space] <-> (R)-Propane-1,2-diol [periplasm]
   Genes: YPO_RS07115
   MetaNetX MNXR94683

21. (S)-Propane-1,2-diol transport via diffusion (extracellular to periplasm) (12PPDStex)
   (S)-Propane-1,2-diol [extracellular space] <-> (S)-Propane-1,2-diol [periplasm]
   Genes: YPO_RS07115
   MetaNetX MNXR94684

22. 23cAMP transport via diffusion (extracellular to periplasm) (23CAMPtex)
   2',3'-Cyclic AMP [extracellular space] <-> 2',3'-Cyclic AMP [periplasm]
   Genes: YPO_RS07115
   MetaNetX MNXR94718

23. 5-Dehydro-D-gluconate transport via diffusion (extracellular to periplasm) (5DGLCNtex)
   5-Dehydro-D-gluconate [extracellular space] <-> 5-Dehydro-D-gluconate [periplasm]
   Genes: YPO_RS07115
   MetaNetX MNXR95067

24. 23cCMP transport via diffusion (extracellular to periplasm) (23CCMPtex)
   2',3'-Cyclic CMP [extracellular space] <-> 2',3'-Cyclic CMP [periplasm]
   Genes: YPO_RS07115
   MetaNetX MNXR94720

25. 23cGMP transport via diffusion (extracellular to periplasm) (23CGMPtex)
   2',3'-Cyclic GMP [extracellular space] <-> 2',3'-Cyclic GMP [periplasm]
   Genes: YPO_RS07115
   MetaNetX MNXR94721

26. 23cUMP transport via diffusion (extracellular to periplasm) (23CUMPtex)
   2',3'-Cyclic UMP [extracellular space] <-> 2',3'-Cyclic UMP [periplasm]
   Genes: YPO_RS07115
   MetaNetX MNXR94726

27. 2,3-diaminopropionate transport via diffusion (23DAPPAtex)
   2,3-diaminopropionate [extracellular space] <-> 2,3-diaminopropionate [periplasm]
   Genes: YPO_RS07115
   MetaNetX MNXR94728

28. 4-aminobutyrate transport via diffusion (extracellular to periplasm) (ABUTtex)
   4-Aminobutanoate [extracellular space] <-> 4-Aminobutanoate [periplasm]
   Genes: YPO_RS07115
   Rhea 35035, 35036; MetaNetX MNXR94993

29. Dihydroxyphenylacetaldehyde transport via diffusion (extracellular to periplasm) (34dhpactex)
   3,4-Dihydroxyphenylacetaldehyde [extracellular space] <-> 3,4-Dihydroxyphenylacetaldehyde [periplasm]
   Genes: YPO_RS07115
   MetaNetX MNXR94848

30. 3AMP transport via diffusion (extracellular to periplasm) (3AMPtex)
   3 AMP [extracellular space] <-> 3 AMP [periplasm]
   Genes: YPO_RS07115
   MetaNetX MNXR94857

31. Acetoacetate transport via diffusion (extracellular to periplasm) (ACACtex)
   Acetoacetate [extracellular space] <-> Acetoacetate [periplasm]
   Genes: YPO_RS07115
   Rhea 29753, 29752; MetaNetX MNXR95208

32. Acetaldehyde transport via diffusion (extracellular to periplasm) (ACALDtex)
   Acetaldehyde [extracellular space] <-> Acetaldehyde [periplasm]
   Genes: YPO_RS07115
   MetaNetX MNXR95212

33. 3CMP transport via diffusion (extracellular to periplasm) (3CMPtex)
   3 CMP [extracellular space] <-> 3 CMP [periplasm]
   Genes: YPO_RS07115
   MetaNetX MNXR94861

34. 3GMP transport via diffusion (extracellular to periplasm) (3GMPtex)
   Guanosine 3 phosphate [extracellular space] <-> Guanosine 3 phosphate [periplasm]
   Genes: YPO_RS07115
   MetaNetX MNXR94868

35. N-acetyl-D-galactosamine 1-phosphate transport via diffusion (extracellular to periplasm) (ACGAL1Ptex)
   N-Acetyl-D-galactosamine 1-phosphate [extracellular space] <-> N-Acetyl-D-galactosamine 1-phosphate [periplasm]
   Genes: YPO_RS07115
   MetaNetX MNXR95234

36. N-acetyl-D-galactosamine transport via diffusion (extracellular to periplasm) (ACGALtex)
   N-Acetyl-D-galactosamine [extracellular space] <-> N-Acetyl-D-galactosamine [periplasm]
   Genes: YPO_RS07115
   MetaNetX MNXR95244

37. N-acetyl-D-glucosamine 1-phosphate transport via diffusion (extracellular to periplasm) (ACGAM1Ptex)
   N-Acetyl-D-glucosamine 1-phosphate [extracellular space] <-> N-Acetyl-D-glucosamine 1-phosphate [periplasm]
   Genes: YPO_RS07115
   MetaNetX MNXR95246

38. N-Acetyl-D-glucosamine transport via diffusion (extracellular to periplasm) (ACGAtex)
   N-Acetyl-D-glucosamine [extracellular space] <-> N-Acetyl-D-glucosamine [periplasm]
   Genes: YPO_RS07115
   MetaNetX MNXR95252

39. Meso-2,6-Diaminoheptanedioate transport via diffusion (extracellular to periplasm) (26DAHtex)
   Meso-2,6-Diaminoheptanedioate [extracellular space] <-> Meso-2,6-Diaminoheptanedioate [periplasm]
   Genes: YPO_RS07115
   MetaNetX MNXR94741

40. N-acetyl-D-mannosamine transport via diffusion (extracellular to periplasm) (ACMANAtex)
   N-Acetyl-D-mannosamine [extracellular space] <-> N-Acetyl-D-mannosamine [periplasm]
   Genes: YPO_RS07115
   MetaNetX MNXR95277

41. N-acetylmuramate transport via diffusion (extracellular to periplasm) (ACMUMtex)
   N-Acetylmuramate [extracellular space] -> N-Acetylmuramate [periplasm]
   Genes: YPO_RS07115
   MetaNetX MNXR95279

42. LalaDgluMdap (tripeptide) transport via diffusion (extracellular to periplasm) (3PEPTtex)
   L-alanine-D-glutamate-meso-2,6-diaminoheptanedioate [extracellular space] <-> L-alanine-D-glutamate-meso-2,6-diaminoheptanedioate [periplasm]
   Genes: YPO_RS07115
   MetaNetX MNXR94971

43. 3UMP transport via diffusion (extracellular to periplasm) (3UMPtex)
   3 UMP [extracellular space] <-> 3 UMP [periplasm]
   Genes: YPO_RS07115
   MetaNetX MNXR94983

44. 4-hydroxyphenylacetaldehyde transport via diffusion (extracellular to periplasm) (4HOXPACDtex)
   4-Hydroxyphenylacetaldehyde [extracellular space] <-> 4-Hydroxyphenylacetaldehyde [periplasm]
   Genes: YPO_RS07115
   MetaNetX MNXR95017

45. O-Acetyl-L-serine transport via diffusion (extracellular to periplasm) (ACSERtex)
   O-Acetyl-L-serine [extracellular space] <-> O-Acetyl-L-serine [periplasm]
   Genes: YPO_RS07115
   Rhea 29659, 29660; MetaNetX MNXR95416

46. Acetate transport via diffusion (extracellular to periplasm) (ACtex)
   Acetate [extracellular space] <-> Acetate [periplasm]
   Genes: YPO_RS07115
   Rhea 27817, 27814; MetaNetX MNXR95431

47. Adenine transport via diffusion (extracellular to periplasm) (ADEtex)
   Adenine [extracellular space] <-> Adenine [periplasm]
   Genes: YPO_RS07115
   MetaNetX MNXR95445

48. LalaDgluMdapDala (pentapeptide) transport via diffusion (extracellular to periplasm) (4PEPTtex)
   L-alanine-D-glutamate-meso-2,6-diaminoheptanedioate-D-alanine [extracellular space] <-> L-alanine-D-glutamate-meso-2,6-diaminoheptanedioate-D-alanine [periplasm]
   Genes: YPO_RS07115
   MetaNetX MNXR95051

49. AMP transport via diffusion (extracellular to periplasm) (AMPtex)
   AMP [extracellular space] <-> AMP [periplasm]
   Genes: YPO_RS07115
   MetaNetX MNXR95830

50. GlcNAc-anhMurNAc transport via diffusion (extracellular to periplasm) (ANHGMtex)
   N-Acetyl-D-glucosamine(anhydrous)N-Acetylmuramic acid [extracellular space] <-> N-Acetyl-D-glucosamine(anhydrous)N-Acetylmuramic acid [periplasm]
   Genes: YPO_RS07115
   MetaNetX MNXR95839

51. Agmatine transport via diffusion (extracellular to periplasm) (AGMtex)
   Agmatine [extracellular space] <-> Agmatine [periplasm]
   Genes: YPO_RS07115
   MetaNetX MNXR95556

52. L-arabinose transport via diffusion (extracellular to periplasm) (ARBtex)
   L-Arabinose [extracellular space] <-> L-Arabinose [periplasm]
   Genes: YPO_RS07115
   MetaNetX MNXR95913

53. L-arginine transport via diffusion (extracellular to periplasm) (ARGtex)
   L-Arginine [extracellular space] <-> L-Arginine [periplasm]
   Genes: YPO_RS07115
   Rhea 32145, 32143; MetaNetX MNXR95951

54. Alpha-ketoglutarate transport via diffusion (extracellular to periplasm) (AKGtex)
   2-Oxoglutarate [extracellular space] <-> 2-Oxoglutarate [periplasm]
   Genes: YPO_RS07115
   MetaNetX MNXR95663

55. L-ascorbate transport via diffusion (extracellular to periplasm) (ASCBtex)
   L-Ascorbate [extracellular space] <-> L-Ascorbate [periplasm]
   Genes: YPO_RS07115
   MetaNetX MNXR138070

56. D-alanyl-D-alanine (DalaDala) transport via diffusion (extracellular to periplasm) (ALAALAtex)
   D-Alanyl-D-alanine [extracellular space] <-> D-Alanyl-D-alanine [periplasm]
   Genes: YPO_RS07115
   MetaNetX MNXR95679

57. L-asparagine transport via diffusion (extracellular to periplasm) (ASNtex)
   L-Asparagine [extracellular space] <-> L-Asparagine [periplasm]
   Genes: YPO_RS07115
   MetaNetX MNXR96069

58. Arsenite transport via diffusion (extracellular to periplasm) (ASO3tex)
   Arsenite [extracellular space] <-> Arsenite [periplasm]
   Genes: YPO_RS07115
   MetaNetX MNXR96073

59. L-alanine transport via diffusion (extracellular to periplasm) (ALAtex)
   L-Alanine [extracellular space] <-> L-Alanine [periplasm]
   Genes: YPO_RS07115
   MetaNetX MNXR95706

60. Allose transport via diffusion (extracellular to periplasm) (ALLtex)
   D-Allose [extracellular space] <-> D-Allose [periplasm]
   Genes: YPO_RS07115
   MetaNetX MNXR95776

61. Allantoin transport via diffusion (extracellular to periplasm) (ALLTNtex)
   Allantoin [extracellular space] <-> Allantoin [periplasm]
   Genes: YPO_RS07115
   MetaNetX MNXR95771

62. L-aspartate transport via diffusion (extracellular to periplasm) (ASPtex)
   L-Aspartate [extracellular space] <-> L-Aspartate [periplasm]
   Genes: YPO_RS07115
   MetaNetX MNXR96107

63. Beta-alanine transport via diffusion (extracellular to periplasm) (BALAtex)
   Beta-Alanine [extracellular space] <-> Beta-Alanine [periplasm]
   Genes: YPO_RS07115
   MetaNetX MNXR95682

64. Butanesulfonate transport via diffusion (extracellular to periplasm) (BUTSO3tex)
   Butanesulfonate [extracellular space] <-> Butanesulfonate [periplasm]
   Genes: YPO_RS07115
   MetaNetX MNXR96351

65. Butyrate transport via diffusion (extracellular to periplasm) (BUTtex)
   Butyrate (n-C4:0) [extracellular space] <-> Butyrate (n-C4:0) [periplasm]
   Genes: YPO_RS07115
   MetaNetX MNXR96352

66. L-carnitine transport via diffusion (extracellular to periplasm) (CRNtex)
   L-Carnitine [extracellular space] <-> L-Carnitine [periplasm]
   Genes: YPO_RS07115
   Rhea 34962, 34960; MetaNetX MNXR96906

67. Calcium (Ca+2) transport via diffusion (extracellular to periplasm) (CA2tex), EC 3.6.3.8
   Calcium [extracellular space] <-> Calcium [periplasm]
   Genes: YPO_RS07115
   Rhea 29671, 29674; MetaNetX MNXR96436

68. Cytosine transport via diffusion (extracellular to periplasm) (CSNtex)
   Cytosine [extracellular space] <-> Cytosine [periplasm]
   Genes: YPO_RS07115
   MetaNetX MNXR96928

69. Copper (Cu+2) transport via diffusion (extracellular to periplasm) (CU2tex)
   Copper [extracellular space] <-> Copper [periplasm]
   Genes: YPO_RS07115
   Rhea 28705, 28706; MetaNetX MNXR96951

70. Copper (Cu+1) transport via diffusion (extracellular to periplasm) (CUtex)
   Cu+ [extracellular space] <-> Cu+ [periplasm]
   Genes: YPO_RS07115
   MetaNetX MNXR96954

71. Cyanide transport via diffusion (extracellular to periplasm) (CYANtex)
   Hydrogen cyanide [extracellular space] <-> Hydrogen cyanide [periplasm]
   Genes: YPO_RS07115
   MetaNetX MNXR96957

72. Cyanate transport via diffusion (extracellular to periplasm) (CYNTtex)
   Cyanate [extracellular space] <-> Cyanate [periplasm]
   Genes: YPO_RS07115
   MetaNetX MNXR96963

73. Cadmium (Cd+2) transport via diffusion (extracellular to periplasm) (CD2tex)
   Cadmium [extracellular space] <-> Cadmium [periplasm]
   Genes: YPO_RS07115
   Rhea 28709, 28708; MetaNetX MNXR96499

74. D-cysteine transport via diffusion (extracellular to periplasm) (CYSDtex)
   D-Cysteine [extracellular space] <-> D-Cysteine [periplasm]
   Genes: YPO_RS07115
   MetaNetX MNXR96997

75. L-cysteine transport via diffusion (extracellular to periplasm) (CYStex)
   L-Cysteine [extracellular space] <-> L-Cysteine [periplasm]
   Genes: YPO_RS07115
   Rhea 29655, 29656; MetaNetX MNXR97029

76. L-Cysteinylglycine transport via diffusion (extracellular to periplasm) (CGLYtex)
   Cys Gly [extracellular space] <-> Cys Gly [periplasm]
   Genes: YPO_RS07115
   MetaNetX MNXR96658

77. Choline transport via diffusion (extracellular to periplasm) (CHLtex)
   Choline [extracellular space] <-> Choline [periplasm]
   Genes: YPO_RS07115
   Rhea 32753, 32754; MetaNetX MNXR96693

78. Cytidine transport via diffusion (extracellular to periplasm) (CYTDtex)
   Cytidine [extracellular space] <-> Cytidine [periplasm]
   Genes: YPO_RS07115
   MetaNetX MNXR97043

79. Citrate transport via diffusion (extracellular to periplasm) (CITtex)
   Citrate [extracellular space] <-> Citrate [periplasm]
   Genes: YPO_RS07115
   Rhea 33184, 33186; MetaNetX MNXR96756

80. Chloride (Cl-1) transport via diffusion (extracellular to periplasm) (CLtex)
   Chloride [extracellular space] <-> Chloride [periplasm]
   Genes: YPO_RS07115
   Rhea 29823, 29824; MetaNetX MNXR96797

81. CMP transport via diffusion (extracellular to periplasm) (CMPtex)
   CMP [extracellular space] <-> CMP [periplasm]
   Genes: YPO_RS07115
   MetaNetX MNXR96806

82. D-Alanine transport via diffusion (extracellular to periplasm) (DALAtex)
   D-Alanine [extracellular space] <-> D-Alanine [periplasm]
   Genes: YPO_RS07115
   MetaNetX MNXR95702

83. DAMP transport via diffusion (extracellular to periplasm) (DAMPtex)
   DAMP [extracellular space] <-> DAMP [periplasm]
   Genes: YPO_RS07115
   MetaNetX MNXR97136

84. 1,5-Diaminopentane transport via diffusion (extracellular to periplasm) (DAPtex)
   1,5-Diaminopentane [extracellular space] <-> 1,5-Diaminopentane [periplasm]
   Genes: YPO_RS07115
   MetaNetX MNXR97147

85. CO2 transport via diffusion (extracellular to periplasm) (CO2tex)
   CO2 [extracellular space] <-> CO2 [periplasm]
   Genes: YPO_RS07115
   MetaNetX MNXR96810

86. Cobalt (Co+2) transport via diffusion (extracellular to periplasm) (COBALT2tex)
   Co2+ [extracellular space] <-> Co2+ [periplasm]
   Genes: YPO_RS07115
   Rhea 28579, 28580; MetaNetX MNXR96821

87. Decanoate transport via diffusion (extracellular to periplasm) (DCAtex)
   Decanoate (n-C10:0) [extracellular space] <-> Decanoate (n-C10:0) [periplasm]
   Genes: YPO_RS07115
   MetaNetX MNXR97181

88. DCMP transport via diffusion (extracellular to periplasm) (DCMPtex)
   DCMP [extracellular space] <-> DCMP [periplasm]
   Genes: YPO_RS07115
   MetaNetX MNXR97186

89. DIMP transport via diffusion (extracellular to periplasm) (DIMPtex)
   DIMP C10H12N4O7P [extracellular space] <-> DIMP C10H12N4O7P [periplasm]
   Genes: YPO_RS07115
   MetaNetX MNXR97463

90. Deoxyinosine transport via diffusion (extracellular to periplasm) (DINStex)
   Deoxyinosine [extracellular space] <-> Deoxyinosine [periplasm]
   Genes: YPO_RS07115
   MetaNetX MNXR97466

91. Ethanolamine transport via diffusion (extracellular) (ETHAtex)
   Ethanolamine [extracellular space] <-> Ethanolamine [periplasm]
   Genes: YPO_RS07115
   Rhea 32750, 32749; MetaNetX MNXR97974

92. Ethanesulfonate transport via diffusion (extracellular to periplasm) (ETHSO3tex)
   Ethanesulfonate [extracellular space] <-> Ethanesulfonate [periplasm]
   Genes: YPO_RS07115
   MetaNetX MNXR97978

93. Ethanol transport via diffusion (extracellular to periplasm) (ETOHtex)
   Ethanol [extracellular space] <-> Ethanol [periplasm]
   Genes: YPO_RS07115
   Rhea 35269, 35267; MetaNetX MNXR97980

94. Fructose 6-phosphate transport via diffusion (extracellular to periplasm) (F6Ptex)
   D-Fructose 6-phosphate [extracellular space] <-> D-Fructose 6-phosphate [periplasm]
   Genes: YPO_RS07115
   MetaNetX MNXR99076

95. D-lactate transport via diffusion (extracellular to periplasm) (D_LACtex)
   D-Lactate [extracellular space] <-> D-Lactate [periplasm]
   Genes: YPO_RS07115
   MetaNetX MNXR97840

96. Dimethyl sulfoxide transport via diffusion (extracellular to periplasm) (DMSOtex)
   Dimethyl sulfoxide [extracellular space] <-> Dimethyl sulfoxide [periplasm]
   Genes: YPO_RS07115
   Rhea 29700, 29701; MetaNetX MNXR97533

97. Dimethyl sulfide transport via diffusion (extracellular to periplasm) (DMStex)
   Dimethyl sulfide [extracellular space] <-> Dimethyl sulfide [periplasm]
   Genes: YPO_RS07115
   MetaNetX MNXR97534

98. Dopamine transport via diffusion (extracellular to periplasm) (DOPAtex)
   Dopamine [extracellular space] <-> Dopamine [periplasm]
   Genes: YPO_RS07115
   MetaNetX MNXR97758

99. D-serine transport via diffusion (extracellular to periplasm) (DSERtex)
   D-Serine [extracellular space] <-> D-Serine [periplasm]
   Genes: YPO_RS07115
   Rhea 29457, 29456; MetaNetX MNXR97799

100. DTMP transport via diffusion (extracellular to periplasm) (DTMPtex)
   DTMP [extracellular space] <-> DTMP [periplasm]
   Genes: YPO_RS07115
   MetaNetX MNXR97806

101. DUMP transport via diffusion (extracellular to periplasm) (DUMPtex)
   DUMP [extracellular space] <-> DUMP [periplasm]
   Genes: YPO_RS07115
   MetaNetX MNXR97813

102. Formaldehyde transport via diffusion (extracellular to periplasm) (FALDtex)
   Formaldehyde [extracellular space] <-> Formaldehyde [periplasm]
   Genes: YPO_RS07115
   MetaNetX MNXR99238

103. Iron (II) transport via diffusion (extracellular to periplasm) (FE2tex)
   Fe2+ [extracellular space] <-> Fe2+ [periplasm]
   Genes: YPO_RS07115
   Rhea 28488, 28487; MetaNetX MNXR99505

104. L-glutamine transport via diffusion (extracellular to periplasm) (GLNtex)
   L-Glutamine [extracellular space] <-> L-Glutamine [periplasm]
   Genes: YPO_RS07115
   MetaNetX MNXR100259

105. Iron (III) transport via diffusion (extracellular to periplasm) (FE3tex)
   Iron (Fe3+) [extracellular space] <-> Iron (Fe3+) [periplasm]
   Genes: YPO_RS07115
   Rhea 34973, 34972; MetaNetX MNXR99522

106. L-glutamate transport via diffusion (extracellular to periplasm) (GLUtex)
   L-Glutamate [extracellular space] <-> L-Glutamate [periplasm]
   Genes: YPO_RS07115
   MetaNetX MNXR100301

107. Formate transport via diffusion (extracellular to periplasm) (FORtex)
   Formate [extracellular space] <-> Formate [periplasm]
   Genes: YPO_RS07115
   Rhea 29681, 29680; MetaNetX MNXR99620

108. GTP transport via diffusion (extracellular to periplasm) (GTPtex)
   GTP [extracellular space] <-> GTP [periplasm]
   Genes: YPO_RS07115
   MetaNetX MNXR100462

109. Glyceraldehyde transport via diffusion (extracellular to periplasm) (GLYALDtex)
   D-Glyceraldehyde [extracellular space] <-> D-Glyceraldehyde [periplasm]
   Genes: YPO_RS07115
   MetaNetX MNXR100311

110. Hydrogen peroxide transport via diffusion (external) (H2O2tex)
   Hydrogen peroxide [extracellular space] <-> Hydrogen peroxide [periplasm]
   Genes: YPO_RS07115
   MetaNetX MNXR98640

111. Glycine betaine transport via diffusion (extracellular to periplasm) (GLYBtex)
   Glycine betaine [extracellular space] <-> Glycine betaine [periplasm]
   Genes: YPO_RS07115
   Rhea 28945, 28944; MetaNetX MNXR100317

112. Glycerol-2-phosphate transport via diffusion (extracellular to periplasm) (GLYC2Ptex)
   Glycerol 2-phosphate [extracellular space] <-> Glycerol 2-phosphate [periplasm]
   Genes: YPO_RS07115
   MetaNetX MNXR100319

113. Glycerol-3-phosphate transport via diffusion (extracellular to periplasm) (GLYC3Ptex)
   Glycerol 3-phosphate [extracellular space] <-> Glycerol 3-phosphate [periplasm]
   Genes: YPO_RS07115
   Rhea 34969, 34967; MetaNetX MNXR100308

114. D-glycerate transport via diffusion (extracellular to periplasm) (GLYCAtex)
   (R)-Glycerate [extracellular space] <-> (R)-Glycerate [periplasm]
   Genes: YPO_RS07115
   MetaNetX MNXR100323

115. H2s transport via diffusion (extracellular to periplasm) (H2Stex)
   Hydrogen sulfide [extracellular space] <-> Hydrogen sulfide [periplasm]
   Genes: YPO_RS07115
   MetaNetX MNXR100494

116. Hydrogen transport via diffusion (extracellular to periplasm) (H2tex)
   Hydrogen [extracellular space] <-> Hydrogen [periplasm]
   Genes: YPO_RS07115
   MetaNetX MNXR100495

117. Glycolate transport via diffusion (extracellular to periplasm) (GLYCLTtex)
   Glycolate [extracellular space] <-> Glycolate [periplasm]
   Genes: YPO_RS07115
   Rhea 29448, 29450; MetaNetX MNXR100333

118. Glycerol transport via diffusion (extracellular to periplasm) (GLYCtex)
   Glycerol [extracellular space] <-> Glycerol [periplasm]
   Genes: YPO_RS07115
   Rhea 29676, 29678; MetaNetX MNXR100343

119. Fructoselysine transporter via diffusion (extracellular) (FRULYStex)
   Fructoselysine [extracellular space] <-> Fructoselysine [periplasm]
   Genes: YPO_RS07115
   Rhea 28457, 28455; MetaNetX MNXR99657

120. Glycine transport via diffusion (extracellular to periplasm) (GLYtex)
   Glycine [extracellular space] <-> Glycine [periplasm]
   Genes: YPO_RS07115
   MetaNetX MNXR100371

121. 3-hydroxycinnamic acid transport via diffusion (extracellular to periplasm) (HCINNMtex)
   3-hydroxycinnamic acid [extracellular space] <-> 3-hydroxycinnamic acid [periplasm]
   Genes: YPO_RS07115
   MetaNetX MNXR100571

122. GMP transport via diffusion (extracellular to periplasm) (GMPtex)
   GMP [extracellular space] <-> GMP [periplasm]
   Genes: YPO_RS07115
   MetaNetX MNXR100386

123. Mercury (Hg+2) transport via diffusion (extracellular to periplasm) (HG2tex)
   Mercury charged 2 [extracellular space] <-> Mercury charged 2 [periplasm]
   Genes: YPO_RS07115
   Rhea 32815, 32817; MetaNetX MNXR100625